gstp2 (ZFIN:ZDB-GENE-050601-1)
Organism: Danio rerio
Type: Gene Ontology causal activity model

Annotated activities:
- gstp1.1 has glutathione transferase activity [direct assay: PMID 25461745]
- gstp1.1 acts causally upstream of or within response to toxic substance [mutant phenotype: PMID 22269188]